Reaction: Arg-Pro-Arg-Gly-Ser-Ser-Phe (MNXM167099) + ATP (MNXM3) = Arg-Pro-Arg-Gly-Ser-Ser-phosphate-Phe (MNXM167100) + ADP (MNXM40333)
Not balanced or not checked.
Compounds:
- Arg-Pro-Arg-Gly-Ser-Ser-Phe (MNXM167099; sabiorkM:29296)
- ATP (MNXM3; chebi:30616), C10H12N5O13P3, charge -4, SMILES NC1=NC=NC2=C1N=CN2[C@@H]1O[C@H](COP(=O)([O-])OP(=O)([O-])OP(=O)([O-])[O-])[C@@H](O)[C@H]1O
- Arg-Pro-Arg-Gly-Ser-Ser-phosphate-Phe (MNXM167100; sabiorkM:29295)
- ADP (MNXM40333; chebi:456216), C10H12N5O10P2, charge -3, SMILES NC1=NC=NC2=C1N=CN2[C@@H]1O[C@H](COP(=O)([O-])OP(=O)([O-])[O-])[C@@H](O)[C@H]1O

The same reaction in each source database:
- SABIO-RK: ATP + Arg-Pro-Arg-Gly-Ser-Ser-Phe = ADP + Arg-Pro-Arg-Gly-Ser-Ser-phosphate-Phe

Names: non-specific serine/threonine protein kinase
EC numbers: 2.7.11.1 (non-specific serine/threonine protein kinase)
Source identifiers: SABIO-RK 13741
MetaNetX MNXR132292
